Text mining of the figure suggests these Homo sapiens genes: AR, ACE2, MMP2, MMP9, ATR

Caption: ACE-mediated generation of Ang II results in activation of various signaling pathways in cardiomyocytes, cardiac fibroblasts, and endothelial cells, resulting in adverse cardiac remodeling and cardiac dysfunction. Activation of the ACE2/Ang 1–7/MasR axis counter-regulates Ang II/AT1R mediated effects and also stimulates cardiac contractility mediated by the PI3K-Akt-eNOS pathway.
Paper: Role of the ACE2/Angiotensin 1–7 axis of the Renin-Angiotensin System in Heart Failure. Vaibhav B. Patel, et al. Circ Res. ;118(8):1313-1326. PMC4939482, F3
Pathway figure: Role of the ACE2/Angiotensin 1–7 axis of the Renin-Angiotensin System in Heart Failure
